4-Isopropenyl-2-oxy-cyclohexanecarboxyl-CoA (cpd08732) in ModelSEED biochemistry

formula C31H44N7O18P3S, charge -4, mass 928.0; SMILES C=C(C)C1CCC(C(=O)SCCNC(=O)CCNC(=O)[C@H](O)C(C)(C)COP(=O)([O-])OP(=O)([O-])OC[C@H]2O[C@@H](n3cnc4c(N)ncnc43)[C@H](O)[C@@H]2OP(=O)([O-])[O-])C(=O)C1; InChIKey RTPWRCREAVUAOI-KSYPWXJLSA-J

Synonyms: 2-oxo-4-Isopropenylcyclohexane-1-carboxyl-CoA; 4-Isopropenyl-2-ketocyclohexane-1-carboxyl-CoA

KEGG C11935; MetaCyc 2-Oxo-4-IPCH-1-carboxyl-CoA

Formed in:
- 2-Hydroxy-4-isopropenylcyclohexane-1-carboxyl-CoA + A <=> 4-Isopropenyl-2-oxy-cyclohexanecarboxyl-CoA + AH2 (rxn07103, EC 1.1.-.-)
- NAD + 2-Hydroxy-4-isopropenylcyclohexane-1-carboxyl-CoA <=> NADH + H+ + 4-Isopropenyl-2-oxy-cyclohexanecarboxyl-CoA (rxn57158)
Consumed in:
- H2O + 4-Isopropenyl-2-oxy-cyclohexanecarboxyl-CoA <=> H+ + 3-Isopropenylpimelyl-CoA (rxn04238, EC 3.7.1.-)
- H2O + 4-Isopropenyl-2-oxy-cyclohexanecarboxyl-CoA <=> H+ + 4-(isopropenyl)pimeloyl-CoA (rxn59030)